LSB6 (SGD:S000003636)
Organism: Saccharomyces cerevisiae S288C
Type: Gene Ontology causal activity model

Annotated activities:
- LSB6 has 1-phosphatidylinositol 4-kinase activity [PMID 12361950]
- LSB6 acts in phosphatidylinositol phosphate biosynthetic process [PMID 12523934]
Other statements:
- LSB6 (located in cytoplasm) [PMID 11914276]
- LSB6 (located in fungal-type vacuole membrane) [PMID 26928762]
- LSB6 (located in plasma membrane) [PMID 12361950]